RUSC1: innate immunity interactions
Curated in InnateDB. Organism: Homo sapiens.

APP physically associates with RUSC1 (physical association). protein array, PMID 21832049